Candidate Homo sapiens genes, from OCR of the figure and alias matching: TNF, TRAF2, TRAF3, FADD, ITCH, CASP3, CEBPB, CA1, FOS, TRAF1, JUNB, JUN, MME, MMP14, MMP3, NOD2, SELE
Candidate Mus musculus genes, from OCR of the figure and alias matching: Tnf, Traf2, Traf3, Fadd, Itch, Rip, Casp3, Cebpb, ci, Caf, Fos, Traf1, Junb, Jun, Mme, Mmp14, Mmp3, Nod2, Sele

Caption: TNF signaling pathway. The red targets are the hub genes which involved in the therapeutic effect of Epimedium on VaD.
Paper: Molecular mechanism of Epimedium in the treatment of vascular dementia based on network pharmacology and molecular docking. Chenchen Xie, et al. Front Aging Neurosci. 2022;14:940166. PMC9424771, F8
Pathway figure: Molecular mechanism of Epimedium in the treatment of vascular dementia based on network pharmacology and molecular docking
